MNXR162122: Phospholipase D (16:1(9Z)/18:1(9Z)) (phosphatidylcholine)

Reaction: 1-9-hexadecenoyl-2-9-octadecenoyl-sn-glycerol-3-phosphate + choline = Phosphatidylcholine(16:1(9Z)/18:1(9Z)) + H2O
Not balanced or not checked.

The same reaction in each source database:
- BiGG PLDPC_HDE_OLE_c (Phospholipase D (16:1(9Z)/18:1(9Z)) (phosphatidylcholine)): Choline C5H14NO + H+ + 1-9-hexadecenoyl-2-9-octadecenoyl-sn-glycerol-3-phosphate = H2O H2O + Phosphatidylcholine(16:1(9Z)/18:1(9Z))
